Calcium Chloride
organism not stated, Comparative Toxicogenomics Database, MeSH D002122

Calcium Chloride results in increased activity of protein alternative form:
- PON1 (PMID 21807078)

Effects on cell and tissue processes:
- Calcium Chloride inhibits the reaction [AGT protein results in increased vasoconstriction], in Lung, Blood Vessels (PMID 6387720)
- Ouabain inhibits the reaction [Calcium Chloride inhibits the reaction [AGT protein results in increased vasoconstriction]], in Lung, Blood Vessels (PMID 6387720)
